Pathway figure: Model for MAPKKKAlpha-mediated cell death signaling
Paper: MAPKKKα is a positive regulator of cell death associated with both plant immunity and disease. Olga del Pozo, et al. EMBO J. 2004 Aug 4;23(15):3072-3082. PMC514913, Figure 7
Possible Homo sapiens genes, matched automatically to the figure's text: MAP2K2, BAX, MAP2K1

Caption: Model for MAPKKKα-mediated cell death signaling. Model based on epistasis analysis combining cell death assays with N. benthamiana plants silenced for various MAPKK and MAPK genes. Two MAPK cascades are shown acting downstream of Pto in a MAPKKKα-mediated cell death signaling pathway. A MEK2/WIPK cascade might also contribute to cell death via a MAPKKKα-independent pathway. Depiction of a role for MAPKKKα in disease-associated cell death is based on reduced bacterial speck disease symptoms in N. benthamiana or in tomato silenced for MAPKKKα. ‘X' indicates a possible upstream activator of MAPKKKα lying between Pto and MAPKKKα. Dotted lines indicate the possibility of the two MAPK cascades acting either sequentially or in a parallel co-dependent manner. ‘Y' indicates a possible integrator of signals if the pathways act in parallel.
